POLR2F: innate immunity interactions
Curated in InnateDB. Organism: Homo sapiens.

- ACO1 interacts with POLR2F (transcriptional regulation; ACO1 dna). chromatin immunoprecipitation assay, lymphocyte, Burkitt lymphoma cell line, PMID 23994473
- ACSL3 interacts with POLR2F (transcriptional regulation; ACSL3 dna). chromatin immunoprecipitation assay, lymphocyte, Burkitt lymphoma cell line, PMID 23994473
- AFAP1 interacts with POLR2F (transcriptional regulation; AFAP1 dna). chromatin immunoprecipitation assay, lymphocyte, Burkitt lymphoma cell line, PMID 23994473
- AIDA interacts with POLR2F (transcriptional regulation; AIDA dna). chromatin immunoprecipitation assay, lymphocyte, Burkitt lymphoma cell line, PMID 23994473
- ALCAM interacts with POLR2F (transcriptional regulation; ALCAM dna). chromatin immunoprecipitation assay, lymphocyte, Burkitt lymphoma cell line, PMID 23994473
- ANGPT2 interacts with POLR2F (transcriptional regulation; ANGPT2 dna). chromatin immunoprecipitation assay, lymphocyte, Burkitt lymphoma cell line, PMID 23994473
- ANKRD28 interacts with POLR2F (transcriptional regulation; ANKRD28 dna). chromatin immunoprecipitation assay, lymphocyte, Burkitt lymphoma cell line, PMID 23994473
- AP3B1 interacts with POLR2F (transcriptional regulation; AP3B1 dna). chromatin immunoprecipitation assay, lymphocyte, Burkitt lymphoma cell line, PMID 23994473
- APOL2 interacts with POLR2F (transcriptional regulation; APOL2 dna). chromatin immunoprecipitation assay, lymphocyte, Burkitt lymphoma cell line, PMID 23994473
- ARHGAP19 interacts with POLR2F (transcriptional regulation; ARHGAP19 dna). chromatin immunoprecipitation assay, lymphocyte, Burkitt lymphoma cell line, PMID 23994473
- ARL5B interacts with POLR2F (transcriptional regulation; ARL5B dna). chromatin immunoprecipitation assay, lymphocyte, Burkitt lymphoma cell line, PMID 23994473
- ASAH2 interacts with POLR2F (transcriptional regulation; ASAH2 dna). chromatin immunoprecipitation assay, lymphocyte, Burkitt lymphoma cell line, PMID 23994473
- ASAP2 interacts with POLR2F (transcriptional regulation; ASAP2 dna). chromatin immunoprecipitation assay, lymphocyte, Burkitt lymphoma cell line, PMID 23994473
- ASPHD2 interacts with POLR2F (transcriptional regulation; ASPHD2 dna). chromatin immunoprecipitation assay, lymphocyte, Burkitt lymphoma cell line, PMID 23994473
- BET1 interacts with POLR2F (transcriptional regulation; BET1 dna). chromatin immunoprecipitation assay, lymphocyte, Burkitt lymphoma cell line, PMID 23994473
- BTN3A1 interacts with POLR2F (transcriptional regulation; BTN3A1 dna). chromatin immunoprecipitation assay, lymphocyte, Burkitt lymphoma cell line, PMID 23994473
- C12orf43 interacts with POLR2F (transcriptional regulation; C12orf43 dna). chromatin immunoprecipitation assay, lymphocyte, Burkitt lymphoma cell line, PMID 23994473
- C1orf192 interacts with POLR2F (transcriptional regulation; C1orf192 dna). chromatin immunoprecipitation assay, lymphocyte, Burkitt lymphoma cell line, PMID 23994473
- C21orf91 interacts with POLR2F (transcriptional regulation; C21orf91 dna). chromatin immunoprecipitation assay, lymphocyte, Burkitt lymphoma cell line, PMID 23994473
- CAMLG interacts with POLR2F (transcriptional regulation; CAMLG dna). chromatin immunoprecipitation assay, lymphocyte, Burkitt lymphoma cell line, PMID 23994473
- CARD11 interacts with POLR2F (transcriptional regulation; CARD11 dna). chromatin immunoprecipitation assay, lymphocyte, Burkitt lymphoma cell line, PMID 23994473
- CCDC6 interacts with POLR2F (transcriptional regulation; CCDC6 dna). chromatin immunoprecipitation assay, lymphocyte, Burkitt lymphoma cell line, PMID 23994473
- CCDC71L interacts with POLR2F (transcriptional regulation; CCDC71L dna). chromatin immunoprecipitation assay, lymphocyte, Burkitt lymphoma cell line, PMID 23994473
- CCL17 interacts with POLR2F (transcriptional regulation; CCL17 dna). chromatin immunoprecipitation assay, lymphocyte, Burkitt lymphoma cell line, PMID 23994473
- CD70 interacts with POLR2F (transcriptional regulation; CD70 dna). chromatin immunoprecipitation assay, lymphocyte, Burkitt lymphoma cell line, PMID 23994473
- CXCL10 interacts with POLR2F (transcriptional regulation; CXCL10 dna). chromatin immunoprecipitation assay, lymphocyte, Burkitt lymphoma cell line, PMID 23994473
- CXCL11 interacts with POLR2F (transcriptional regulation; CXCL11 dna). chromatin immunoprecipitation assay, lymphocyte, Burkitt lymphoma cell line, PMID 23994473
- DCHS2 interacts with POLR2F (transcriptional regulation; DCHS2 dna). chromatin immunoprecipitation assay, lymphocyte, Burkitt lymphoma cell line, PMID 23994473
- DDX58 interacts with POLR2F (transcriptional regulation). chromatin immunoprecipitation assay, lymphocyte, Burkitt lymphoma cell line, PMID 23994473
- DDX60 interacts with POLR2F (transcriptional regulation; DDX60 dna). chromatin immunoprecipitation assay, lymphocyte, Burkitt lymphoma cell line, PMID 23994473
- DLG2 interacts with POLR2F (transcriptional regulation; DLG2 dna). chromatin immunoprecipitation assay, lymphocyte, Burkitt lymphoma cell line, PMID 23994473
- DLGAP1-AS1 interacts with POLR2F (transcriptional regulation; DLGAP1-AS1 dna). chromatin immunoprecipitation assay, lymphocyte, Burkitt lymphoma cell line, PMID 23994473
- DMD interacts with POLR2F (transcriptional regulation; DMD dna). chromatin immunoprecipitation assay, lymphocyte, Burkitt lymphoma cell line, PMID 23994473
- DNAJC15 interacts with POLR2F (transcriptional regulation; DNAJC15 dna). chromatin immunoprecipitation assay, lymphocyte, Burkitt lymphoma cell line, PMID 23994473
- DOCK9 interacts with POLR2F (transcriptional regulation; DOCK9 dna). chromatin immunoprecipitation assay, lymphocyte, Burkitt lymphoma cell line, PMID 23994473
- EPHA4 interacts with POLR2F (transcriptional regulation; EPHA4 dna). chromatin immunoprecipitation assay, lymphocyte, Burkitt lymphoma cell line, PMID 23994473
- EPSTI1 interacts with POLR2F (transcriptional regulation; EPSTI1 dna). chromatin immunoprecipitation assay, lymphocyte, Burkitt lymphoma cell line, PMID 23994473
- ERAP2 interacts with POLR2F (transcriptional regulation; ERAP2 dna). chromatin immunoprecipitation assay, lymphocyte, Burkitt lymphoma cell line, PMID 23994473
- ERRFI1 interacts with POLR2F (transcriptional regulation; ERRFI1 dna). chromatin immunoprecipitation assay, lymphocyte, Burkitt lymphoma cell line, PMID 23994473
- FDX1 interacts with POLR2F (transcriptional regulation; FDX1 dna). chromatin immunoprecipitation assay, lymphocyte, Burkitt lymphoma cell line, PMID 23994473
- FNDC3A interacts with POLR2F (transcriptional regulation; FNDC3A dna). chromatin immunoprecipitation assay, lymphocyte, Burkitt lymphoma cell line, PMID 23994473
- GCH1 interacts with POLR2F (transcriptional regulation; GCH1 dna). chromatin immunoprecipitation assay, lymphocyte, Burkitt lymphoma cell line, PMID 23994473
- GCLC interacts with POLR2F (transcriptional regulation; GCLC dna). chromatin immunoprecipitation assay, lymphocyte, Burkitt lymphoma cell line, PMID 23994473
- GNA12 interacts with POLR2F (transcriptional regulation; GNA12 dna). chromatin immunoprecipitation assay, lymphocyte, Burkitt lymphoma cell line, PMID 23994473
- GRHPR interacts with POLR2F (transcriptional regulation; GRHPR dna). chromatin immunoprecipitation assay, lymphocyte, Burkitt lymphoma cell line, PMID 23994473
- HERC6 interacts with POLR2F (transcriptional regulation; HERC6 dna). chromatin immunoprecipitation assay, lymphocyte, Burkitt lymphoma cell line, PMID 23994473
- HIAT1 interacts with POLR2F (transcriptional regulation; HIAT1 dna). chromatin immunoprecipitation assay, lymphocyte, Burkitt lymphoma cell line, PMID 23994473
- HMHB1 interacts with POLR2F (transcriptional regulation; HMHB1 dna). chromatin immunoprecipitation assay, lymphocyte, Burkitt lymphoma cell line, PMID 23994473
- HUWE1 interacts with POLR2F (transcriptional regulation; HUWE1 dna). chromatin immunoprecipitation assay, lymphocyte, Burkitt lymphoma cell line, PMID 23994473
- IER2 interacts with POLR2F (transcriptional regulation; IER2 dna). chromatin immunoprecipitation assay, lymphocyte, Burkitt lymphoma cell line, PMID 23994473
- IFI6 interacts with POLR2F (transcriptional regulation; IFI6 dna). chromatin immunoprecipitation assay, lymphocyte, Burkitt lymphoma cell line, PMID 23994473
- IFIH1 interacts with POLR2F (transcriptional regulation). chromatin immunoprecipitation assay, lymphocyte, Burkitt lymphoma cell line, PMID 23994473
- IFIT1 interacts with POLR2F (transcriptional regulation). chromatin immunoprecipitation assay, lymphocyte, Burkitt lymphoma cell line, PMID 23994473
- IFIT2 interacts with POLR2F (transcriptional regulation; IFIT2 dna). chromatin immunoprecipitation assay, lymphocyte, Burkitt lymphoma cell line, PMID 23994473
- IFIT3 interacts with POLR2F (transcriptional regulation; IFIT3 dna). chromatin immunoprecipitation assay, lymphocyte, Burkitt lymphoma cell line, PMID 23994473
- IFIT5 interacts with POLR2F (transcriptional regulation; IFIT5 dna). chromatin immunoprecipitation assay, lymphocyte, Burkitt lymphoma cell line, PMID 23994473
- IFNB1 interacts with POLR2F (transcriptional regulation; IFNB1 dna). chromatin immunoprecipitation assay, lymphocyte, Burkitt lymphoma cell line, PMID 23994473
- IL28A interacts with POLR2F (transcriptional regulation; IL28A dna). chromatin immunoprecipitation assay, lymphocyte, Burkitt lymphoma cell line, PMID 23994473
- IL28B interacts with POLR2F (transcriptional regulation; IL28B rna). chromatin immunoprecipitation assay, lymphocyte, Burkitt lymphoma cell line, PMID 23994473
- ITLN2 interacts with POLR2F (transcriptional regulation; ITLN2 dna). chromatin immunoprecipitation assay, lymphocyte, Burkitt lymphoma cell line, PMID 23994473
- ITM2C interacts with POLR2F (transcriptional regulation; ITM2C dna). chromatin immunoprecipitation assay, lymphocyte, Burkitt lymphoma cell line, PMID 23994473
- JAZF1-AS1 interacts with POLR2F (transcriptional regulation; JAZF1-AS1 dna). chromatin immunoprecipitation assay, lymphocyte, Burkitt lymphoma cell line, PMID 23994473
- LINC00309 interacts with POLR2F (transcriptional regulation; LINC00309 dna). chromatin immunoprecipitation assay, lymphocyte, Burkitt lymphoma cell line, PMID 23994473
- LINC00515 interacts with POLR2F (transcriptional regulation; LINC00515 dna). chromatin immunoprecipitation assay, lymphocyte, Burkitt lymphoma cell line, PMID 23994473
- LRRK1 interacts with POLR2F (transcriptional regulation; LRRK1 dna). chromatin immunoprecipitation assay, lymphocyte, Burkitt lymphoma cell line, PMID 23994473
- MIR3125 interacts with POLR2F (transcriptional regulation; MIR3125 dna). chromatin immunoprecipitation assay, lymphocyte, Burkitt lymphoma cell line, PMID 23994473
- MIR4308 interacts with POLR2F (transcriptional regulation; MIR4308 dna). chromatin immunoprecipitation assay, lymphocyte, Burkitt lymphoma cell line, PMID 23994473
- MIR4436A interacts with POLR2F (transcriptional regulation; MIR4436A dna). chromatin immunoprecipitation assay, lymphocyte, Burkitt lymphoma cell line, PMID 23994473
- MIR4475 interacts with POLR2F (transcriptional regulation; MIR4475 dna). chromatin immunoprecipitation assay, lymphocyte, Burkitt lymphoma cell line, PMID 23994473
- MIR5192 interacts with POLR2F (transcriptional regulation; MIR5192 dna). chromatin immunoprecipitation assay, lymphocyte, Burkitt lymphoma cell line, PMID 23994473
- MOGAT1 interacts with POLR2F (transcriptional regulation; MOGAT1 dna). chromatin immunoprecipitation assay, lymphocyte, Burkitt lymphoma cell line, PMID 23994473
- MXD1 interacts with POLR2F (transcriptional regulation; MXD1 dna). chromatin immunoprecipitation assay, lymphocyte, Burkitt lymphoma cell line, PMID 23994473
- NDUFS4 interacts with POLR2F (transcriptional regulation; NDUFS4 dna). chromatin immunoprecipitation assay, lymphocyte, Burkitt lymphoma cell line, PMID 23994473
- NEDD1 interacts with POLR2F (transcriptional regulation; NEDD1 dna). chromatin immunoprecipitation assay, lymphocyte, Burkitt lymphoma cell line, PMID 23994473
- NEDD4L interacts with POLR2F (transcriptional regulation; NEDD4L dna). chromatin immunoprecipitation assay, lymphocyte, Burkitt lymphoma cell line, PMID 23994473
- NFKB2 interacts with POLR2F (transcriptional regulation; NFKB2 dna). chromatin immunoprecipitation assay, lymphocyte, Burkitt lymphoma cell line, PMID 23994473
- NIPA1 interacts with POLR2F (transcriptional regulation; NIPA1 dna). chromatin immunoprecipitation assay, lymphocyte, Burkitt lymphoma cell line, PMID 23994473
- NR4A3 interacts with POLR2F (transcriptional regulation; NR4A3 dna). chromatin immunoprecipitation assay, lymphocyte, Burkitt lymphoma cell line, PMID 23994473
- NRBF2 interacts with POLR2F (transcriptional regulation; NRBF2 dna). chromatin immunoprecipitation assay, lymphocyte, Burkitt lymphoma cell line, PMID 23994473
- NRG2 interacts with POLR2F (transcriptional regulation; NRG2 dna). chromatin immunoprecipitation assay, lymphocyte, Burkitt lymphoma cell line, PMID 23994473
- OAS2 interacts with POLR2F (transcriptional regulation; OAS2 dna). chromatin immunoprecipitation assay, lymphocyte, Burkitt lymphoma cell line, PMID 23994473
- PARP14 interacts with POLR2F (transcriptional regulation; PARP14 dna). chromatin immunoprecipitation assay, lymphocyte, Burkitt lymphoma cell line, PMID 23994473
- PDE6H interacts with POLR2F (transcriptional regulation; PDE6H dna). chromatin immunoprecipitation assay, lymphocyte, Burkitt lymphoma cell line, PMID 23994473
- PDS5A interacts with POLR2F (transcriptional regulation; PDS5A dna). chromatin immunoprecipitation assay, lymphocyte, Burkitt lymphoma cell line, PMID 23994473
- PGGT1B interacts with POLR2F (transcriptional regulation; PGGT1B dna). chromatin immunoprecipitation assay, lymphocyte, Burkitt lymphoma cell line, PMID 23994473
- PHF19 interacts with POLR2F (transcriptional regulation; PHF19 dna). chromatin immunoprecipitation assay, lymphocyte, Burkitt lymphoma cell line, PMID 23994473
- PIK3AP1 interacts with POLR2F (transcriptional regulation; PIK3AP1 dna). chromatin immunoprecipitation assay, lymphocyte, Burkitt lymphoma cell line, PMID 23994473
- PLA2G4C interacts with POLR2F (transcriptional regulation; PLA2G4C dna). chromatin immunoprecipitation assay, lymphocyte, Burkitt lymphoma cell line, PMID 23994473
- PLS3 interacts with POLR2F (transcriptional regulation; PLS3 dna). chromatin immunoprecipitation assay, lymphocyte, Burkitt lymphoma cell line, PMID 23994473
- PMAIP1 interacts with POLR2F (transcriptional regulation; PMAIP1 dna). chromatin immunoprecipitation assay, lymphocyte, Burkitt lymphoma cell line, PMID 23994473
- POLR2F interacts with CCL4L1 (transcriptional regulation; CCL4L1 dna). chromatin immunoprecipitation assay, lymphocyte, Burkitt lymphoma cell line, PMID 23994473
- POLR2F interacts with CCL5 (transcriptional regulation). chromatin immunoprecipitation assay, lymphocyte, Burkitt lymphoma cell line, PMID 23994473
- PPP1R15A interacts with POLR2F (transcriptional regulation; PPP1R15A dna). chromatin immunoprecipitation assay, lymphocyte, Burkitt lymphoma cell line, PMID 23994473
- PRR7 interacts with POLR2F (transcriptional regulation; PRR7 dna). chromatin immunoprecipitation assay, lymphocyte, Burkitt lymphoma cell line, PMID 23994473
- PSEN2 interacts with POLR2F (transcriptional regulation; PSEN2 dna). chromatin immunoprecipitation assay, lymphocyte, Burkitt lymphoma cell line, PMID 23994473
- PTEN interacts with POLR2F (transcriptional regulation; PTEN dna). chromatin immunoprecipitation assay, lymphocyte, Burkitt lymphoma cell line, PMID 23994473
- PTGER4 interacts with POLR2F (transcriptional regulation; PTGER4 dna). chromatin immunoprecipitation assay, lymphocyte, Burkitt lymphoma cell line, PMID 23994473
- PTH2R interacts with POLR2F (transcriptional regulation; PTH2R dna). chromatin immunoprecipitation assay, lymphocyte, Burkitt lymphoma cell line, PMID 23994473
- PTTG2 interacts with POLR2F (transcriptional regulation; PTTG2 dna). chromatin immunoprecipitation assay, lymphocyte, Burkitt lymphoma cell line, PMID 23994473
- RAB35 interacts with POLR2F (transcriptional regulation; RAB35 dna). chromatin immunoprecipitation assay, lymphocyte, Burkitt lymphoma cell line, PMID 23994473
- RALYL interacts with POLR2F (transcriptional regulation; RALYL dna). chromatin immunoprecipitation assay, lymphocyte, Burkitt lymphoma cell line, PMID 23994473
- RARRES3 interacts with POLR2F (transcriptional regulation; RARRES3 dna). chromatin immunoprecipitation assay, lymphocyte, Burkitt lymphoma cell line, PMID 23994473
- RBM43 interacts with POLR2F (transcriptional regulation; RBM43 dna). chromatin immunoprecipitation assay, lymphocyte, Burkitt lymphoma cell line, PMID 23994473
- RDH10 interacts with POLR2F (transcriptional regulation; RDH10 dna). chromatin immunoprecipitation assay, lymphocyte, Burkitt lymphoma cell line, PMID 23994473
- RFK interacts with POLR2F (transcriptional regulation; RFK dna). chromatin immunoprecipitation assay, lymphocyte, Burkitt lymphoma cell line, PMID 23994473
- RGS9 interacts with POLR2F (transcriptional regulation; RGS9 dna). chromatin immunoprecipitation assay, lymphocyte, Burkitt lymphoma cell line, PMID 23994473
- RMI2 interacts with POLR2F (transcriptional regulation; RMI2 dna). chromatin immunoprecipitation assay, lymphocyte, Burkitt lymphoma cell line, PMID 23994473
- RNF10 interacts with POLR2F (transcriptional regulation; RNF10 dna). chromatin immunoprecipitation assay, lymphocyte, Burkitt lymphoma cell line, PMID 23994473
- RPS16P5 interacts with POLR2F (transcriptional regulation; RPS16P5 dna). chromatin immunoprecipitation assay, lymphocyte, Burkitt lymphoma cell line, PMID 23994473
- RPS6KC1 interacts with POLR2F (transcriptional regulation; RPS6KC1 dna). chromatin immunoprecipitation assay, lymphocyte, Burkitt lymphoma cell line, PMID 23994473
- RRAS2 interacts with POLR2F (transcriptional regulation; RRAS2 dna). chromatin immunoprecipitation assay, lymphocyte, Burkitt lymphoma cell line, PMID 23994473
- RRP7A interacts with POLR2F (transcriptional regulation; RRP7A dna). chromatin immunoprecipitation assay, lymphocyte, Burkitt lymphoma cell line, PMID 23994473
- RSAD2 interacts with POLR2F (transcriptional regulation; RSAD2 dna). chromatin immunoprecipitation assay, lymphocyte, Burkitt lymphoma cell line, PMID 23994473
- RTP4 interacts with POLR2F (transcriptional regulation; RTP4 dna). chromatin immunoprecipitation assay, lymphocyte, Burkitt lymphoma cell line, PMID 23994473
- SBSPON interacts with POLR2F (transcriptional regulation; SBSPON dna). chromatin immunoprecipitation assay, lymphocyte, Burkitt lymphoma cell line, PMID 23994473
- SEC11A interacts with POLR2F (transcriptional regulation; SEC11A dna). chromatin immunoprecipitation assay, lymphocyte, Burkitt lymphoma cell line, PMID 23994473
- SLC9A8 interacts with POLR2F (transcriptional regulation; SLC9A8 dna). chromatin immunoprecipitation assay, lymphocyte, Burkitt lymphoma cell line, PMID 23994473
- SNORD89 interacts with POLR2F (transcriptional regulation; SNORD89 dna). chromatin immunoprecipitation assay, lymphocyte, Burkitt lymphoma cell line, PMID 23994473
- SORL1 interacts with POLR2F (transcriptional regulation; SORL1 dna). chromatin immunoprecipitation assay, lymphocyte, Burkitt lymphoma cell line, PMID 23994473
- STARD13 interacts with POLR2F (transcriptional regulation; STARD13 dna). chromatin immunoprecipitation assay, lymphocyte, Burkitt lymphoma cell line, PMID 23994473
- TBC1D5 interacts with POLR2F (transcriptional regulation; TBC1D5 dna). chromatin immunoprecipitation assay, lymphocyte, Burkitt lymphoma cell line, PMID 23994473
- TGFBR2 interacts with POLR2F (transcriptional regulation; TGFBR2 dna). chromatin immunoprecipitation assay, lymphocyte, Burkitt lymphoma cell line, PMID 23994473
- THEM4 interacts with POLR2F (transcriptional regulation; THEM4 dna). chromatin immunoprecipitation assay, lymphocyte, Burkitt lymphoma cell line, PMID 23994473
- TLK1 interacts with POLR2F (transcriptional regulation; TLK1 dna). chromatin immunoprecipitation assay, lymphocyte, Burkitt lymphoma cell line, PMID 23994473
- TMEM132A interacts with POLR2F (transcriptional regulation; TMEM132A dna). chromatin immunoprecipitation assay, lymphocyte, Burkitt lymphoma cell line, PMID 23994473
- TMEM135 interacts with POLR2F (transcriptional regulation; TMEM135 dna). chromatin immunoprecipitation assay, lymphocyte, Burkitt lymphoma cell line, PMID 23994473
- TNF interacts with POLR2F (transcriptional regulation; TNF dna). chromatin immunoprecipitation assay, lymphocyte, Burkitt lymphoma cell line, PMID 23994473
- TNFSF10 interacts with POLR2F (transcriptional regulation; TNFSF10 dna). chromatin immunoprecipitation assay, lymphocyte, Burkitt lymphoma cell line, PMID 23994473
- TNFSF15 interacts with POLR2F (transcriptional regulation; TNFSF15 dna). chromatin immunoprecipitation assay, lymphocyte, Burkitt lymphoma cell line, PMID 23994473
- TNIP1 interacts with POLR2F (transcriptional regulation; TNIP1 dna). chromatin immunoprecipitation assay, lymphocyte, Burkitt lymphoma cell line, PMID 23994473
- TPCN2 interacts with POLR2F (transcriptional regulation; TPCN2 dna). chromatin immunoprecipitation assay, lymphocyte, Burkitt lymphoma cell line, PMID 23994473
- TRAF1 interacts with POLR2F (transcriptional regulation; TRAF1 dna). chromatin immunoprecipitation assay, lymphocyte, Burkitt lymphoma cell line, PMID 23994473
- UFM1 interacts with POLR2F (transcriptional regulation; UFM1 dna). chromatin immunoprecipitation assay, lymphocyte, Burkitt lymphoma cell line, PMID 23994473
- USP18 interacts with POLR2F (transcriptional regulation; USP18 dna). chromatin immunoprecipitation assay, lymphocyte, Burkitt lymphoma cell line, PMID 23994473
- WAPAL interacts with POLR2F (transcriptional regulation; WAPAL dna). chromatin immunoprecipitation assay, lymphocyte, Burkitt lymphoma cell line, PMID 23994473
- WDR52 interacts with POLR2F (transcriptional regulation; WDR52 dna). chromatin immunoprecipitation assay, lymphocyte, Burkitt lymphoma cell line, PMID 23994473
- WDR86-AS1 interacts with POLR2F (transcriptional regulation; WDR86-AS1 dna). chromatin immunoprecipitation assay, lymphocyte, Burkitt lymphoma cell line, PMID 23994473
- ZBED5 interacts with POLR2F (transcriptional regulation; ZBED5 dna). chromatin immunoprecipitation assay, lymphocyte, Burkitt lymphoma cell line, PMID 23994473
- ZBTB20 interacts with POLR2F (transcriptional regulation; ZBTB20 dna). chromatin immunoprecipitation assay, lymphocyte, Burkitt lymphoma cell line, PMID 23994473
- ZC3HAV1L interacts with POLR2F (transcriptional regulation; ZC3HAV1L dna). chromatin immunoprecipitation assay, lymphocyte, Burkitt lymphoma cell line, PMID 23994473
- ZNF654 interacts with POLR2F (transcriptional regulation; ZNF654 dna). chromatin immunoprecipitation assay, lymphocyte, Burkitt lymphoma cell line, PMID 23994473
- ZNF827 interacts with POLR2F (transcriptional regulation; ZNF827 dna). chromatin immunoprecipitation assay, lymphocyte, Burkitt lymphoma cell line, PMID 23994473